Relations of Homo sapiens IL31 in Comparative Toxicogenomics Database, through Pathway Commons
Gene-to-gene relations here were derived automatically, often by joining two papers through a shared chemical. They need not mean that one gene acts on the other.

IL31 is affected by Arsenic [PMID 25304211]; CGP 52608 [PMID 28238834]; Resveratrol [PMID 23557933]; aristolochic acid A [PMID 33212167]; benzo[a]pyrene [PMID 30157460]; fragrance [PMID 24768652]; nickel atom [PMID 24768652].
IL31 is in a complex with RORA.